Data on one enzyme class from the literature (BRENDA)
Reaction: (2E,6E)-farnesol = (2Z,6E)-farnesol

Natural substrates and products:
- 2-trans,6-trans-Farnesol -> ? (biosynthesis of gamma-bisabolene); Andrographis paniculata [Anastasis 1984]

Substrates and products:
- 2-trans,6-trans-Farnesol -> 2-cis,6-trans-Farnesol; Andrographis paniculata [Anastasis 1984]

Source tissue:
- callus (cultured); Andrographis paniculata [Anastasis 1984]

Enzyme: EC 5.2.1.9: farnesol 2-isomerase.
Class: Isomerases > cis-trans-Isomerases > cis-trans Isomerases (only sub-subclass identified to date)
Synonyms: Isomerase, farnesol
KEGG pathways: Sesquiterpenoid and triterpenoid biosynthesis
Protein:
- Andrographis paniculata [Anastasis 1984]

References:
[Anastasis 1984] Anastasis, P.; Freer, I.; Gilmore, C.; Mackie, H.; Overton, K.; Picken, D.; Swanson, S. Biosynthesis of gamma-bisabolene in the tissue culture of Andrographis paniculata (1984), Can. J. Chem., 62, 2079-2088.